(E)-1-(glutathione-S-yl)-2-(1H-indol-3-yl)acetohydroximate (cpd37568) in ModelSEED biochemistry

formula C20H24N5O7S, charge -1; SMILES [NH3+][C@@H](CCC(=O)N[C@@H](CS/C(Cc1c[nH]c2ccccc12)=N/O)C(=O)NCC(=O)[O-])C(=O)[O-]; InChIKey RAKAOQJZHXOSHL-FZRQNGHYSA-M

Synonyms: (2S)-2-azaniumyl-5-{[(2R)-1-[(carboxylatomethyl)amino]-3-{[(1E)-N-hydroxy-2-(1H-indol-3-yl)ethanimidoyl]sulfanyl}-1-oxopropan-2-yl]amino}-5-oxopentanoate; S-[(E)-N-hydroxy(indole-3-yl)acetimidoyl]-L-glutathione(1-)

ChEBI 136444

Formed in:
- O2 + GSH + 3-Indoleacetaldoxime + reduced [NADPH--hemoprotein reductase] <=> 2 H2O + H+ + (E)-1-(glutathione-S-yl)-2-(1H-indol-3-yl)acetohydroximate + oxidized [NADPH--hemoprotein reductase] (rxn53275)
- GSH + IAOx N-oxide => H2O + (E)-1-(glutathione-S-yl)-2-(1H-indol-3-yl)acetohydroximate (rxn53277)
Consumed in:
- H2O + (E)-1-(glutathione-S-yl)-2-(1H-indol-3-yl)acetohydroximate <=> L-Glutamate + (E)-1-(glycyl-L-cystein-S-yl)-2-(1H-indol-3-yl)acetohydroximate (rxn53357)